MNXR95498: AEP transport via ABC system periplasm

Reaction: (2-aminoethyl)phosphonate [side 1] + H(+) [side 1] + ADP [side 1] + phosphate [side 1] = (2-aminoethyl)phosphonate [side 2] + ATP [side 1] + H2O [side 1]
Mass and charge balanced. Transport between compartments.
Compounds:
- (2-aminoethyl)phosphonate (MNXM1692; chebi:57418), C2H8NO3P, charge 0, SMILES [NH3+]CCP(=O)([O-])O
- H(+) (MNXM1; mnx:PROTON), H, charge 1, SMILES [H+]
- ADP (MNXM40333; chebi:456216), C10H12N5O10P2, charge -3, SMILES NC1=NC=NC2=C1N=CN2[C@@H]1O[C@H](COP(=O)([O-])OP(=O)([O-])[O-])[C@@H](O)[C@H]1O
- phosphate (MNXM9; chebi:43474), HO4P, charge -2, SMILES [H]OP(=O)([O-])[O-]
- ATP (MNXM3; chebi:30616), C10H12N5O13P3, charge -4, SMILES NC1=NC=NC2=C1N=CN2[C@@H]1O[C@H](COP(=O)([O-])OP(=O)([O-])OP(=O)([O-])[O-])[C@@H](O)[C@H]1O
- H2O (WATER; mnx:WATER), H2O, charge 0, SMILES [H]O[H]

The same reaction in each source database:
- BiGG AEPabcpp (AEP transport via ABC system periplasm): ADP C10H12N5O10P2 [cytosol] + H+ [cytosol] + Phosphate [cytosol] + 2-Aminoethylphosphonate [cytosol] = ATP C10H12N5O13P3 [cytosol] + H2O H2O [cytosol] + 2-Aminoethylphosphonate [periplasm]
- ModelSEED rxn30453 (2-Aminoethylphosphonate transport via ABC system; AEPPNabc): H2O [inside] + ATP [inside] + Ciliatine [outside] = ADP [inside] + Phosphate [inside] + H+ [inside] + Ciliatine [inside]
